# 1,4-dihydroxy-2-naphthoate polyprenyltransferase
EC 2.5.1.74
Class: Transferases > Transferring alkyl or aryl groups, other than methyl groups > Transferring alkyl or aryl groups, other than methyl groups (only sub-subclass identified to date)
Systematic name: all-trans-polyprenyl-diphosphate:1,4-dihydroxy-2-naphthoate polyprenyltransferase

Reaction
- an all-trans-polyprenyl diphosphate + 1,4-dihydroxy-2-naphthoate = a demethylmenaquinone + diphosphate + CO2

Reactions in KEGG
- all-trans-Polyprenyl diphosphate + 1,4-Dihydroxy-2-naphthoate <=> Demethylmenaquinol + Diphosphate + CO2 (R10757)

Substrates
- all-trans-polyprenyl diphosphate; 1,4-dihydroxy-2-naphthoate

Products
- demethylmenaquinone; diphosphate; CO2

Pathways
- Ubiquinone and other terpenoid-quinone biosynthesis (map00130)
- Metabolic pathways (map01100)
- Biosynthesis of secondary metabolites (map01110)

Comment
- This enzyme catalyses a step in the synthesis of menaquinone, in which the prenyl chain synthesized by polyprenyl diphosphate synthase is transferred to 1,4-dihydroxy-2-naphthoate (DHNA). The bacterial enzyme is an inner membrane protein [1], with the C-terminus located in the periplasm [3]. It is highly specific for DHNA but not for a specific length of the prenyl chain [2].

Orthologs
- 1,4-dihydroxy-2-naphthoate polyprenyltransferase (menA, K02548): E. coli menA

History
- EC 2.5.1.74 created 2009

References
- Shineberg B and Young IG. Biosynthesis of bacterial menaquinones: the membrane-associated 1,4-dihydroxy-2-naphthoate octaprenyltransferase of Escherichia coli. Biochemistry 15:2754-8 (1976) PMID:949474
- Saito Y and Ogura K. Biosynthesis of menaquinones. Enzymatic prenylation of 1,4-dihydroxy-2-naphthoate by Micrococcus luteus membrane fractions. J Biochem 89:1445-52 (1981) PMID:7275947
- Suvarna K et al. Menaquinone (vitamin K2) biosynthesis: localization and characterization of the menA gene from Escherichia coli. J Bacteriol 180:2782-7 (1998) PMID:9573170
- Daley DO et al. Global topology analysis of the Escherichia coli inner membrane proteome. Science 308:1321-3 (2005) PMID:15919996
